A pathway in Caenorhabditis elegans.

How the pathway is wired:
- Cry6Aa binds ITR-1 Channel
- ITR-1 Channel -> Ca²⁺
- Ca²⁺ binds Calpain TRA-3
- Calpain TRA-3 -> Cysteine Protease (clp-2)
- Cysteine Protease (clp-2) -> VHA-12
- VHA-12 -> H⁺
- H⁺ -> ASP-1:ASP-3:ASP-4 complex
- ASP-1:ASP-3:ASP-4 complex -> Killer Cathepsin Protease (cpr-3)
- ATP -> VHA-12

Members (9): itr-1, vha-12, cpr-3, asp-1, clp-2, cry6Aa, asp-3, asp-4, tra-3

Compounds: Ca²⁺, H⁺, ATP

This is the pathway: Crystal toxin triggered necrosis pathway
Organism: Caenorhabditis elegans. WikiPathways WP3648.
Classified as: signaling pathway; necrosis pathway; gas gangrene

This pathway is modeled on a description provided in Zhang et al. under the title "A deficiency in the necrosis pathway confers tolerance to Cry6Aa". Cry6Aa binds to the calcium channel ITR-1 and increases intracellular Ca²⁺ levels. Ca²⁺ binds to and activates Calpain TRA-3 which promotes cysteine protease activity. Cysteine Protease activates VHA-12 that uses ATP to increase pH of the cytosol. The increase in H+ concentration signals to the ASP-1/ASP-3/ASP-4 complex which leads to activation of killer cathepsin protease and leads to cell necrosis.

Diagram labels: Cytosolic Acidification; Increase in intracellular [Ca²⁺]; Lysosomal Rupture; Cell Necrosis
References:
- Zhang F et al. (2016) Bacillus thuringiensis Crystal Protein Cry6Aa Triggers Caenorhabditis elegans Necrosis Pathway Mediated by Aspartic Protease (ASP-1). PLoS Pathog. PMID 26795495